iEC1372_W3110: Methylglyoxal Metabolism
Organism: Escherichia coli str. K-12 substr. W3110
9 reactions and 8 genes.
The model file names no subsystems; reactions are grouped by the subsystem or pathway that their identifiers have in BiGG, VMH, KEGG or MetaCyc, so a group may be only a fragment of its pathway.

reaction | equation | compartment | EC | gene rule | PMID
AACTOOR: Aminoacetone:oxygen oxidoreductase(deaminating)(flavin-containing) | Aminoacetone + H2O + O2 => Hydrogen peroxide + Methylglyoxal + Ammonium | cytosol | 1.4.3.4, 1.4.3.21, 1.4.3.6 | - | -
ALR2: Aldose reductase (methylglyoxal) | H+ + Methylglyoxal + Nicotinamide adenine dinucleotide phosphate - reduced => Acetol cytosol + Nicotinamide adenine dinucleotide phosphate | cytosol | 1.1.1.- | dkgA [Y7U_RS15625] or dkgB [Y7U_RS01050] or Y7U_RS09335 or Y7U_RS15570 | -
GLYOX3: Glyoxalase III | H2O + Methylglyoxal => H+ + D-Lactate | cytosol | 4.2.1.130 | - | -
LALDO3: L-Lactaldehyde:NADP+ 1-oxidoreductase | H+ + Methylglyoxal + Nicotinamide adenine dinucleotide phosphate - reduced => L-Lactaldehyde + Nicotinamide adenine dinucleotide phosphate | cytosol | 1.1.1.283, 1.2.1.49 | - | -
LALDO2x: D-Lactaldehyde:NAD+ 1-oxidoreductase | H+ + Methylglyoxal + Nicotinamide adenine dinucleotide - reduced => D-Lactaldehyde + Nicotinamide adenine dinucleotide | cytosol | 1.1.1.79, 1.1.1.78 | gldA [Y7U_RS17305] | -
LCARR: Lacaldehyde reductase (R-propane-1,2-diol forming) | H+ + D-Lactaldehyde + Nicotinamide adenine dinucleotide - reduced <=> (R)-Propane-1,2-diol + Nicotinamide adenine dinucleotide | cytosol | 1.1.1.77 | - | -
LGTHL: Lactoylglutathione lyase | Reduced glutathione + Methylglyoxal => (R)-S-Lactoylglutathione | cytosol | 4.4.1.5 | Y7U_RS08655 | -
GLYOX: Hydroxyacylglutathione hydrolase | H2O + (R)-S-Lactoylglutathione => Reduced glutathione + H+ + D-Lactate | cytosol | 3.1.2.6 | Y7U_RS01075 | -
MGSA: Methylglyoxal synthase | Dihydroxyacetone phosphate => Methylglyoxal + Phosphate | cytosol | 4.2.3.3 | mgsA [Y7U_RS05000] | -

Genes: dkgA, dkgB, Y7U_RS09335, Y7U_RS15570, Y7U_RS01075, gldA, Y7U_RS08655, mgsA